MET oncogenic activation
Advances in the diagnosis and treatment of MET-variant digestive tract tumors. Chen Zhang, et al. World J Gastrointest Oncol. 2024 Nov 15;16(11). PMC11551650, F3

Mechanisms of MET oncogenic activation. The mechanism of MET carcinogenic activation mainly includes gene mutation, gene amplification and fusion, etc. Through abnormal activation of MET receptor tyrosine kinase, downstream signaling pathways such as RAS/mitogen-activated protein kinase, phosphoinositide 3-kinase/protein kinase B and Janus kinase/signal transducer and activator of transcription are triggered to promote cell proliferation, migration and anti-apoptosis. HGF: Hepatocyte growth factor

Automatic matches of the figure's words to Homo sapiens gene names (unchecked): HGF, CBL, TPR, HLA-DRB1, KIF5B, PTPRZ1
